Phospholipid metabolism in Francisella tularensis subsp. mediasiatica (strain FSC147)

Class: Lipid metabolism

Member: Phosphate acyltransferase, gene plsX (FTM_0651), UniProt B2SFU3, EC 2.3.1.274
  a fatty acyl-[ACP] + phosphate = an acyl phosphate + holo-[ACP] [RHEA:42292]
  Location: Cytoplasm
  Evidence for the pathway: by sequence model
Member: Glycerol-3-phosphate acyltransferase, gene plsY (FTM_1291), UniProt B2SDD0, EC 2.3.1.275
  an acyl phosphate + sn-glycerol 3-phosphate = a 1-acyl-sn-glycero-3-phosphate + phosphate [RHEA:34075]
  Location: Cell inner membrane; Multi-pass membrane protein
  Evidence for the pathway: by sequence model
